Extracellular exchange in Shigella flexneri 2a str. 301
Subsystem of iSF_1195, a genome-scale metabolic model of Shigella flexneri 2a str. 301. It holds 384 reactions.

Boundary reactions, extracellular space, leaves the system: (enterobacterial common antigen)x4 core oligosaccharide lipid A; Phosphoethanolamine KDO(2)-lipid (A); Enterochelin; Ethanolamine; Ethanesulfonate; Ethanol; D-Fructose 6-phosphate; Formaldehyde; Acetaldehyde; Fe(III)dicitrate; N-Acetyl-D-galactosamine; N-Acetyl-D-galactosamine 1-phosphate; Ferric 2,3-dihydroxybenzoylserine; N-Acetyl-D-glucosamine; N-Acetyl-D-glucosamine 1-phosphate; N-Acetyl-D-mannosamine; N-Acetylmuramate; Fe(III)hydroxamate; N-Acetylneuraminate; 4-Amino-4-deoxy-L-arabinose modified core oligosaccharide lipid A; O-Acetyl-L-serine; Adenine; Adenosine; Adenosylcobalamin; Silver; Agmatine; 2-Oxoglutarate; Beta-Alanine; D-Alanine; L-Alanine; (R)-Propane-1,2-diol; (S)-Propane-1,2-diol; 1,4-alpha-D-glucan; 1,5-Diaminopentane; 2',3'-Cyclic AMP; 2',3'-Cyclic CMP; 2',3'-Cyclic GMP; 2',3'-Cyclic UMP; 2,3-diaminopropionate; Meso-2,6-Diaminoheptanedioate; 2-Dehydro-3-deoxy-D-gluconate; D-Alanyl-D-alanine; D-Allose; Allantoin; AMP; N-Acetyl-D-glucosamine(anhydrous)N-Acetylmuramic acid; 3,4-Dihydroxyphenylacetaldehyde; 3 AMP; 3 CMP; L-Arabinose; Fe(III)hydoxamate, unloaded; Arbutin; Aerobactin minus Fe3; Aerobactin; Guanosine 3 phosphate; 3-hydroxycinnamic acid; 3-Hydroxypropanoate; 3-(3-hydroxy-phenyl)propionate; 3 UMP; L-Arginine; L-Ascorbate; L-Asparagine; Arsenite; L-Aspartate; 4-Aminobutanoate; 4-Hydroxyphenylacetaldehyde; 5-Dehydro-D-gluconate; 5-Methylthio-D-ribose; L-alanine-D-glutamate; Biotin; Butyrate (n-C4:0); Butanesulfonate; L-alanine-D-glutamate-meso-2,6-diaminoheptanedioate; Ferrichrome; L-alanine-D-glutamate-meso-2,6-diaminoheptanedioate-D-alanine; L-alanine-L-glutamate; Acetate; Cobinamide; Cadmium; Acetoacetate; Cys Gly; Ferrichrome minus Fe(III); Fe-enterobactin; Choline; N,N'-diacetylchitobiose; Citrate; L-Isoleucine; Generic ferrioxamine-Fe-III; IMP; Indole; Chloramphenicol; CMP; Myo-Inositol; Inosine; Ferroxamine minus Fe(3); Isethionic acid; KDO(2)-lipid IV(A); D-Lactate; Core oligosaccharide lipid A; Core oligosaccharide lipid A diphosphate; Coprogen; Coprogen unloaded (no Fe(III)); L-Lactate; Lactose; L-Leucine; L-Carnitine; Formate; D-Carnitine; Cytosine; KDO(2)-lipid (A); Cold adapted KDO(2)-lipid (A); Lipoate; Cu+; Hydrogen cyanide; L-Lysine; L-Lyxose; Cyanate; D-Fructose; D-Cysteine; L-Cysteine; Cytidine; Deoxyadenosine; D-Malate; L-Malate; Maltose; Maltohexaose; DAMP; Fructoselysine; Decanoate (n-C10:0); DCMP; Deoxycytidine; Dodecanoate (n-C12:0); DGMP; Maltopentaose; Maltotriose; Maltotetraose; D-Mannose; D-Mannose 6-phosphate; 2(alpha-D-Mannosyl)-D-glycerate; Melibiose; Deoxyguanosine; D-Fructuronate; Dihydroxyacetone; DIMP C10H12N4O7P; Deoxyinosine; Methanol; D-Methionine; L-methionine-R-sulfoxide; Dimethyl sulfide; Dimethyl sulfoxide.
Boundary reactions, extracellular space, leaves the system: Dopamine; L-Methionine Sulfoxide; L-Fucose; Minocycline; Doxorubicin; DTMP; Myo-Inositol hexakisphosphate; DUMP; S-Methyl-L-methionine; Fumarate; D-Mannitol; Deoxyuridine; Fusidic acid; Methanesulfonate; Nitrous oxide; D-Ribose; L-Rhamnose; D-Sorbitol; D-Serine; L-Serine; Shikimate; NMN; Nitric oxide; Nitrite; Sulfur dioxide; Sulfite; Nitrate; D-Glucose 1-phosphate; Novobiocin; (O16 antigen)x4 core oligosaccharide lipid A; Spermidine; Succinate; Sucrose; Superoxide anion; Sn-Glycero-3-phosphocholine; Octadecanoate (n-C18:0); Octadecenoate (n-C18:1); Octanoate (n-C8:0); Ornithine; Sulfoacetate; D-tartrate; L-tartrate; Taurine; Thiocyanate; Thiamin; L-Threonine; L-Threonine O-3-phosphate; Thymine; Orotate; Phenylacetaldehyde; Phenethylamine; L-Phenylalanine; Protoheme; (R)-Pantothenate; Propionate (n-C3:0); Propanal; Thymidine; Trimethylamine; Trimethylamine N-oxide; Trehalose; L-Tryptophan; Phenylpropanoate; Phosphonate; Sn-Glycero-3-phosphoethanolamine; L-Proline; L-Prolinylglycine; Psicoselysine; Thiosulfate; Tetradecanoate (n-C14:0); Tetradecenoate (n-C14:1); O-Phospho-L-serine; Glycerophosphoglycerol; Putrescine; Pyridoxamine; Tetracycline; Tyramine; Pyridoxal; Pyridoxine; L-Tyrosine; Sn-Glycero-3-phospho-1-inositol; Phosphotyrosine; UDP-N-acetyl-D-glucosamine; UDP-N-acetyl-D-galactosamine; UDPglucose; Pyruvate; Quinate; Alpha-D-Ribose 5-phosphate; Rifampin; UDPgalactose; Glycerophosphoserine; UDP-D-glucuronate; UMP; Uracil; Urea; Uridine; L-Valine; D-Glucose 6-phosphate; Xanthine; Xanthosine 5'-phosphate; Xanthosine; D-Xylose; L-Xylulose; D-Galactose; Beta D-Galactose; Alpha-D-Galactose 1-phosphate; D-Galactarate; D-Galactonate; L-Galactonate; Galactitol; D-Galacturonate; D-Glucosamine; D-Glucosamine 6-phosphate; Gamma-butyrobetaine; GDP; D-Gluconate; D-Glucarate; D-Glucuronate; D-Glucuronate 1-phosphate; L-Glutamine; L-Glutamate; Glycine; D-Glyceraldehyde; Glycine betaine; Glycerol; (R)-Glycerate; Glycerol 2-phosphate; Glycerol 3-phosphate; Glycolate; GMP; Guanosine; Oxidized glutathione; Reduced glutathione; GTP; Guanine; Hydrogen; Hydrogen peroxide; Hydrogen sulfide; Hepta-acylated core oligosaccharide lipid A (E. coli); Hepta-acylated KDO(2)-lipid (A); Hexadecanoate (n-C16:0); Hexadecenoate (n-C16:1); Mercury charged 2; L-Histidine; L-Homoserine; Hexanoate (n-C6:0); Hypoxanthine; 3 Nitrotyramine; L-Idonate; 6 Aminopenicillanic acid; Ferrioxamine-B-fe.
Boundary reactions, extracellular space, leaves the system: 4-Hydroxyphenylacetate; 4-Aminobenzoate; 2-3-dihydroxybenzoylserine trimer-Fe-III; Cis-Aconitate; Deoxyribose; L-gulonate; Ferrioxamine-G; Ferrioxamine-B; Tricarballylate; Trithionate; 4-Hydroxy-L-threonine; Salmochelin-S4-Fe-III; Ferrioxamine-E-fe; Diacetyl C4H6O2; Ferrioxamine-E; L Cystine; 2-3-dihydroxybenzoylserine trimer; D-Glycerate 2-phosphate; Tetrathionate; Salmochelin-S4; R R 2 3 Butanediol C4H10O2; Ribitol; Cellobiose; Benzoate; 1,3-Propanediol; Oxaloacetate; Salmochelin-S2-Fe-III; D-Arabitol; Penicillin G; Phenylacetic acid; Formamide; Iron; Membrane LPS mixture; Salicin; Salmochelin-SX; D Galactosamine; KO-KDO-LIPID A; Raffinose; O6 antigen x4 core oligosaccharide lipid A; 2-Aminoethylphosphonate; 3 Hydroxyphenylacetic acid; D Arabinose; 4 Hydroxyphenylacetic acid; Isocitrate; Phosphoenolpyruvate; 1-deoxy-D-xylulose; O-antigen-x20-core-oligosaccharide-lipid-A; Residual-atoms-of-reaction-DMBZIDSYN; Undecaprenyl diphosphate galactose-rhamnose-mannose-abequose-acetyl; Salmochelin-S2; N Ribosylnicotinamide; Aminoimidazole-riboside; 3-Phospho-D-glycerate; Ferrioxamine-G-fe; Undecaprenyl diphosphate galactose-rhamnose-mannose-abequose; D-Tagatose.
Boundary reactions, extracellular space, both ways: Fe2+; Iron (Fe3+); Calcium; Cob(I)alamin; Chloride; Potassium; CO2; Co2+; Copper; L-Methionine; Magnesium; Manganese; Molybdate; Sodium; Nicotinate; Ammonium; Selenate; Selenite; Nickel; Sulfate; O2; Phosphate; Tungstate; Zinc; D-Glucose; H+; H2O.
Boundary reactions, extracellular space, closed by default: Chitobiose.